EC 1.14.13.54, ketosteroid monooxygenase (SABIO-RK enzyme)
Other names: ketosteroid,NADPH:oxygen oxidoreductase (20-hydroxylating, ester-producing/20-hydroxylating, side-chain cleaving/17-hydroxylating, lactonizing); steroid-ketone monooxygenase; progesterone, NADPH2:oxygen oxidoreductase (20-hydroxylating, ester-producing); 17alpha-hydroxyprogesterone, NADPH2:oxygen oxidoreductase (20-hydroxylating, side-chain cleaving); androstenedione, NADPH2:oxygen oxidoreductase (17-hydroxylating, lactonizing)
Class: Oxidoreductases > Acting on paired donors with incorporation of molecular oxygen > With NADH or NADPH as one donor, and incorporation of one atom of oxygen

Reactions measured:
- H+ + NADPH + O2 + Progesterone <-> H2O + NADP+ + Testosterone acetate